Organism: Rubrobacter xylanophilus (strain DSM 9941 / JCM 11954 / NBRC 16129 / PRD-1)

Sub-pathway: chorismate from D-erythrose 4-phosphate and phosphoenolpyruvate
Step 4 of 7: Shikimate dehydrogenase (NADP(+)), gene aroE (Rxyl_1362), UniProt Q1AWA3, EC 1.1.1.25
  shikimate + NADP(+) = 3-dehydroshikimate + NADPH + H(+) [RHEA:17737]
  Evidence for the pathway: by sequence model
Step 7 of 7: Chorismate synthase, gene aroC (Rxyl_1461), UniProt Q1AW05, EC 4.2.3.5
  5-O-(1-carboxyvinyl)-3-phosphoshikimate = chorismate + phosphate [RHEA:21020]
  Cofactors: FMNH2
  Function: Catalyzes the anti-1,4-elimination of the C-3 phosphate and the C-6 proR hydrogen from 5-enolpyruvylshikimate-3-phosphate (EPSP) to yield chorismate, which is the branch point compound that serves as the starting substrate for the three terminal pathways of aromatic amino acid biosynthesis. This reaction introduces a second double bond into the aromatic ring system.
  Evidence for the pathway: by sequence model

Pathway: chorismate biosynthesis (metabolic intermediate biosynthesis) in Rubrobacter xylanophilus (strain DSM 9941 / JCM 11954 / NBRC 16129 / PRD-1).
